MNXR196832: reaction in the MetaNetX namespace

Reaction: 6-[3-hydroxy-2-(3,5,7-trioxononanoyl)phenyl]-3,5-dioxohexanoate + H(+) + a holo acp domain within a [polyketide synthase] + H2O = 9-hydroxy-3,5,7,11,13,15,17,19-octaoxohenicosanoyl-[acp]
Mass and charge balanced.
Compounds:
- 6-[3-hydroxy-2-(3,5,7-trioxononanoyl)phenyl]-3,5-dioxohexanoate (MNXM1368582; seedM:cpd35966), C21H21O9, charge -1, SMILES CCC(=O)C=C(O)CC(=O)CC(=O)C1=C(O)C=CC=C1CC(=O)CC(=O)CC(=O)[O-]
- H(+) (MNXM1; mnx:PROTON), H, charge 1, SMILES [H+]
- a holo acp domain within a [polyketide synthase] (MNXM3339; metacycM:Polyketide-ACP-Proteins), C14H25N3O8PS*2, charge -1, SMILES [*]N[C@@H](COP(=O)([O-])OCC(C)(C)[C@@H](O)C(=O)NCCC(=O)NCCS)C([*])=O
- H2O (WATER; mnx:WATER), H2O, charge 0, SMILES [H]O[H]
- 9-hydroxy-3,5,7,11,13,15,17,19-octaoxohenicosanoyl-[acp] (MNXM147889; metacycM:CPD-15803), C35H49N3O18PS*2, charge -1, SMILES [*]N[C@@H](COP(=O)([O-])OCC(C)(C)[C@@H](O)C(=O)NCCC(=O)NCCSC(=O)CC(=O)CC(=O)CC(=O)CC(O)CC(=O)CC(=O)CC(=O)CC(=O)CC(=O)CC)C([*])=O

The same reaction in each source database:
- ModelSEED rxn42556: 9-hydroxy-3,5,7,11,13,15,17,19-octaoxohenicosanoyl-[acp] = H2O + H+ + Polyketide-ACP-Proteins + 6-[3-hydroxy-2-(3,5,7-trioxononanoyl)phenyl]-3,5-dioxohexanoate
